Ortholog: uncharacterized protein
KEGG ortholog K09908

Functional classification:
* KEGG Orthology (KO) > Not Included in Pathway or Brite > Poorly characterized > Function unknown

Genes in model organisms:
* Escherichia coli K-12 MG1655: zapG
* Pseudomonas aeruginosa PAO1: PA4441

Cross-references:
* COG: COG3105
